Complex: 12S U11 snRNP
Species: Homo sapiens
Database: CORUM
Description: U12-type spliceosomes excise U12-type introns, which comprise less than 1% of all human introns.
Functions: mRNA splicing, via spliceosome; nucleus; mRNA processing
Purification: cosedimentation through density gradient; mass spectrometry studies of complexes
Reference: PMID 15146077

Subunits (15):
- PDCD7 (programmed cell death 7): Programmed cell death protein 7
- PRKRIP1 (PRKR interacting protein 1): PRKR-interacting protein 1
- SNRNP25 (small nuclear ribonucleoprotein U11/U12 subunit 25): U11/U12 small nuclear ribonucleoprotein 25 kDa protein
- SNRNP35 (small nuclear ribonucleoprotein U11/U12 subunit 35): U11/U12 small nuclear ribonucleoprotein 35 kDa protein
- SNRNP48 (small nuclear ribonucleoprotein U11/U12 subunit 48): U11/U12 small nuclear ribonucleoprotein 48 kDa protein
- SNRPB (small nuclear ribonucleoprotein polypeptides B and B1): Small nuclear ribonucleoprotein-associated proteins B and B'
- SNRPD1 (small nuclear ribonucleoprotein D1 polypeptide): Small nuclear ribonucleoprotein Sm D1
- SNRPD2 (small nuclear ribonucleoprotein D2 polypeptide): Small nuclear ribonucleoprotein Sm D2
- SNRPD3 (small nuclear ribonucleoprotein D3 polypeptide): Small nuclear ribonucleoprotein Sm D3
- SNRPE (small nuclear ribonucleoprotein polypeptide E): Small nuclear ribonucleoprotein E
- SNRPF (small nuclear ribonucleoprotein polypeptide F): Small nuclear ribonucleoprotein F
- SNRPG (small nuclear ribonucleoprotein polypeptide G): Small nuclear ribonucleoprotein G
- SRSF7 (serine and arginine rich splicing factor 7): Serine/arginine-rich splicing factor 7
- TOE1 (target of EGR1, exonuclease): Target of EGR1 protein 1
- YBX1 (Y-box binding protein 1): Y-box-binding protein 1
